EC 4.1.3.34: citryl-CoA lyase

Reaction catalysed:
- (3S)-citryl-CoA = oxaloacetate + acetyl-CoA
Other names: (3S)-citryl-CoA oxaloacetate-lyase
Comments:
- Component of EC 4.1.3.6 and EC 4.1.3.8.
- Also acts on (3S)-citryl thioacyl-carrier protein.
Class: Lyases (EC 4.-.-.-) > Carbon-carbon lyases (EC 4.1.-.-) > Oxo-acid-lyases (EC 4.1.3.-)
Rhea reactions: (3S)-citryl-CoA = oxaloacetate + acetyl-CoA (RHEA:20812)
Cofactors recorded on its proteins: Mg(2+) (5)

Swiss-Prot proteins (5 in 5 organisms):
- Escherichia coli (strain K12): citE (P0A9I1)
- Escherichia coli O6:H1 (strain CFT073 / ATCC 700928 / UPEC): citE (P0A9I2)
- Haemophilus influenzae (strain ATCC 51907 / DSM 11121 / KW20 / Rd): citE (P44460)
- Klebsiella pneumoniae: citE (P17725)
- Leuconostoc mesenteroides subsp. cremoris: citE (O53078)
